Category: class o2 tetrapod specific odorant odorant odorant family 10
Organism: Homo sapiens
Source: GPCRdb, functional category of intercellular communication
Parent category: receptor

Members (38):
OR10A2, OR10A3, OR10A4, OR10A5, OR10A6, OR10A7, OR10AC1, OR10AD1, OR10AG1, OR10C1, OR10D3, OR10G2, OR10G3, OR10G4, OR10G6, OR10G7, OR10G8, OR10G9, OR10H1, OR10H2, OR10H3, OR10H4, OR10H5, OR10J1, OR10J3, OR10J4, OR10J5, OR10K1, OR10K2, OR10P1, OR10Q1, OR10R2, OR10S1, OR10T2, OR10V1, OR10W1, OR10X1, OR10Z1